NRTN: pathway-derived functional interactions
Reactome functional interaction network. Organism: Homo sapiens.

NRTN acts on [catalysis] HRAS, KRAS, NRAS.
NRTN is functionally linked, without direction, to [same complex, shared input] DOK1, DOK2, DOK4, DOK5, DOK6, FRS2, GAB1, GAB2, GFRA1, GFRA2, GRB10, GRB2, GRB7, IRS2, MAPK7, NCAM1, PDLIM7, PIK3CA, PIK3CB, PIK3CD, PIK3R1, PLCG1, PRKCA, PTPN11, RAP1GAP, RET, SHANK3, SHC1, SHC3, SOS1, SRC.